A biochemical reaction

Equation:
Hexadecanal + CoA + NAD+ <=> Palmitoyl-CoA + NADH + H+

Compounds:
NAD+ (C00003, C21H28N7O14P2)
NADH (C00004, C21H29N7O14P2)
CoA (C00010, C21H36N7O16P3S)
H+ (C00080, H)
Palmitoyl-CoA (C00154, C37H66N7O17P3S)
Hexadecanal (C00517, C16H32O)

Substrate-product pairs:
NAD+ / NADH (RC00001)
CoA / Palmitoyl-CoA (RC00004)
Palmitoyl-CoA / Hexadecanal (RC00184)

This reaction is hexadecanal:NAD+ oxidoreductase (CoA-acylating).
KEGG reaction R01277

Enzymes:
hexadecanal dehydrogenase (acylating) (EC 1.2.1.42)

Cross-references:
RHEA: 19708
